Accumulation of misfolded proteins leads to Endoplasmic reticulum stress
Key event relationship 3045, AOP-Wiki
Upstream event: Accumulation of misfolded proteins
Downstream event: Endoplasmic reticulum stress

Part of:
- Calcium overload in dopaminergic neurons of the substantia nigra leading to parkinsonian motor deficits (AOP 464)